DNAJB12-DNAJB14 complex
Homo sapiens, CORUM

Functions: endoplasmic reticulum membrane; endoplasmic reticulum to cytosol transport
Cell line: HeLa cells
Purification: coimmunoprecipitation; molecular sieving
Reference: PMID 24675744

Subunits (2):
- DNAJB12 (DnaJ heat shock protein family (Hsp40) member B12): DnaJ homolog subfamily B member 12
- DNAJB14 (DnaJ heat shock protein family (Hsp40) member B14): DnaJ homolog subfamily B member 14
